Organism: multiple species (generic pathway)

Steps (the source gives no order; links and order are inferred where one step's product is used by another), forming a cycle whose starting point here is arbitrary:

Step 1: Transport
Inputs: 5HT+ + Cl- + Na+
Outputs: Cl- [cytosol] + 5HT+ [cytosol] + Na+ [cytosol]
Activated by: 5HT transporter [cytosol]
Negative regulators: Imipramine [cytosol]
Where:
  5HT transporter: family of Homo sapiens SLC6A4; Bos taurus SLC6A4; Canis lupus familiaris SLC6A4; Macaca mulatta SLC6A4; Mus musculus Slc6a4; Pan troglodytes SLC6A4; Rattus norvegicus Slc6a4
Leads to: step 2

Step 2: Transport
Inputs: 5HT+ [cytosol]
Outputs: 5HT+ [dense core granule]
Enzyme or catalyst: Aromatic L-amino acid decarboxylase [dense core granule]
Negative regulators: reserpine [cytosol]
Leads to: step 3

Step 3: Transport
Inputs: 5HT+ [dense core granule]
Outputs: 5HT+
Activated by: SNARE Complex [dense core granule]
Where:
  SNARE Complex: family of Homo sapiens SNAP25, VAMP3, VAMP1, SNAP29, VAMP2, SNAP23, STX3; Arabidopsis thaliana SNAP29, SNAP30, SNAP33; Aspergillus nidulans FGSC A4 ANIA_08769; Bos taurus VAMP2, VAMP3, SNAP25, VAMP1; Caenorhabditis briggsae A0AAE9JL12; Caenorhabditis elegans snap-29, aex-4, ric-4, snb-1; Danio rerio snap25b, stx3b, vamp2, snap25a; Drosophila melanogaster Snap25, Syb, Snap24, nSyb, Snap29; Gallus gallus SNAP25; Macaca mulatta SNAP29, SNAP25, STX3, VAMP2, SNAP23; Monodelphis domestica STX3, F6XYX9, SNAP25; Mus musculus Stx3, Vamp2, Snap25, Snap29, Snap23, Vamp1, Vamp3; Ornithorhynchus anatinus SNAP25; Pan troglodytes SNAP25, VAMP3, SNAP29, VAMP2, STX3, SNAP23; Rattus norvegicus Vamp3, Stx3, Vamp1, Snap29, Vamp2; Saccharomyces cerevisiae S288C SNC2, SNC1; Schizosaccharomyces pombe 972h- syb1; Strongylocentrotus purpuratus GeneID_373401
Leads to: step 1, step 4

Step 4: Heterodimer association
Inputs: 5HT+ + Complex (GDP/G-protein/ 5HT1 Receptor)
Outputs: Complex (GDP/G-protein/ 5HT1 Receptor /5HT+)
Where:
  Complex (GDP/G-protein/ 5HT1 Receptor) = complex of 5HT1 Receptor, GDP, G-protein
  5HT1 Receptor: family of Homo sapiens HTR1A, HTR1F, HTR1E, HTR1B, HTR1D; Bos taurus HTR1D, HTR1A, HTR1B, HTR1E, HTR1F; Canis lupus familiaris HTR1D; Macaca mulatta HTR1E, HTR1F, HTR1B, HTR1A, HTR1D; Monodelphis domestica HTR1B, HTR1E; Mus musculus Htr1f, Htr1a, Htr1d, Htr1b; Ornithorhynchus anatinus HTR1F; Pan troglodytes HTR1E, HTR1B, HTR1D, HTR1A, HTR1F; Rattus norvegicus Htr1a, Htr1b, Htr1d, Htr1f
  G-protein: family of Homo sapiens GNG3, GNG7, GNG4, GNB5, GNAO1, GNG8, GNG10, GNB2, GNAI2, GNG5, GNAI3, GNB4, GNG12, GNG11, GNAI1, GNB1, GNB3, GNGT2, GNG2; Anopheles gambiae 1276572, AGAP005911, 1281667, 1276580, AGAP005912; Arabidopsis thaliana GB1; Aspergillus nidulans FGSC A4 sfaD; Bos taurus GNG10, GNG2, GNG11, GNG12, GNG7, GNG3, GNB4, GNB3, GNG5, GNG4, GNG8, GNGT2, GNAI1, GNB2, GNB1; Branchiostoma floridae LOC118430472, LOC118415195; Caenorhabditis elegans gpb-2, gpb-1; Canis lupus familiaris GNAI2, A0A8I3PWP4, GNB1, GNG8, GNB4, GNG3, LOC119877015; Ciona intestinalis gi1; Cryptococcus deneoformans JEC21 CND03830; Danio rerio gnai2b, gnai2a, gnb5b, gng3, gnaia, gnb3b, gnb4a, gnb1a, gnb1b, gnai1, gng7, gnai3, gngt2a, gnb3a, gng5, gnb5a; Dictyostelium discoideum gpbA; Dictyostelium purpureum DICPUDRAFT_93216; Drosophila melanogaster Gbeta13F, Gbeta76C, Galphai, Gbeta5; Gallus gallus GNAI1, GNB1, RCJMB04_22c19, GNG5, GNB4; Ixodes scapularis Gbeta13F; Macaca mulatta GNG12, GNG4, GNG5, GNAI2, GNB3, GNG7, GNAO1, GNB4, GNG2, GNB5, GNAI3, GNB1; Monodelphis domestica A0A5F8GE23, GNG8, GNAI1, GNB1, GNG10, GNG12, GNB4, GNG3, GNG4, GNB3; Mus musculus Gnb1, Gnao1, Gng2, Gng8, Gnai1, Gnb5, Gng10, Gngt2, Gnb4, Gnb3, Gng12, Gng4, Gng5, Gnai2, Gnai3, Gng7, Gng3, Gng11, Gnb2; Neurospora crassa OR74A gnb-1; Ornithorhynchus anatinus GNG2, GNG5, GNB4, GNAI1, GNG7, GNB1, GNG4; Pan troglodytes GNG5, GNG3, GNG12, GNG11, GNAI2, GNG10, GNB3, GNB5, GNAI3, GNG4, GNB4, GNB2, GNAO1; Rattus norvegicus Gnb2, Gng8, Gnai3, Gnb1, Gnai2, Gng7, Gng5, Gng12, Gng3, Gnao1, Gng11, Gnb3; Saccharomyces cerevisiae S288C STE4; Schizosaccharomyces pombe 972h- git5; Sclerotinia sclerotiorum 1980 UF-70 SS1G_03482; Xenopus tropicalis gnai3, gng3, gng7, gng2
  Complex (GDP/G-protein/ 5HT1 Receptor /5HT+) = complex of G-protein, GDP, 5HT+, 5HT1 Receptor
Leads to: step 5

Step 5: State transition
Inputs: GTP + Complex (GDP/G-protein/ 5HT1 Receptor /5HT+)
Outputs: Complex (5HT1 Receptor /5HT+) + GDP + Complex (G-protein/GTP)
Where:
  Complex (5HT1 Receptor /5HT+) = complex of 5HT+, 5HT1 Receptor
  Complex (G-protein/GTP) = complex of GTP, G-protein
Leads to: step 6

Step 6: State transition
Inputs: AC
Outputs: AC {active}
Negative regulators: Complex (G-protein/GTP)
Where:
  AC: family of Homo sapiens ADCY2, ADCY7; Bos taurus ADCY7, ADCY2; Macaca mulatta ADCY2, ADCY7; Monodelphis domestica ADCY2; Mus musculus Adcy2, Adcy7; Ornithorhynchus anatinus ADCY2; Pan troglodytes ADCY7; Rattus norvegicus Adcy7, Adcy2
Leads to: step 7

Step 7: State transition
Inputs: ATP
Outputs: cAMP
Enzyme or catalyst: AC {active}
Leads to: step 8

Step 8: State transition
Inputs: PKA
Outputs: PKA {active}
Enzyme or catalyst: cAMP
Where:
  PKA: family of Homo sapiens PRKACA, PRKAR2B, PRKACG, PRKACB, PRKAR2A, PRKX; Anopheles gambiae AGAP001384, AGAP008039, AGAP004940; Bos taurus PRKACB, PRKAR2B, PRKAR2A, PRKACA; Caenorhabditis elegans kin-1; Canis lupus familiaris PRKAR2B, PRKAR2A, PRKACA; Danio rerio prkacab, prkacbb; Dictyostelium discoideum pkaC; Drosophila melanogaster Pka-C1, Pka-R2, Pka-C3; Leishmania major LMJF_35_4010, PKAC1, LMJF_35_3960; Macaca mulatta PRKAR2A, PRKACA, PRKAR2B, PRKACG, PRKACB, PRKX; Monodelphis domestica PRKACA; Mus musculus Prkaca, Prkar2b, Prkacb, Prkx, Prkar2a; Pan troglodytes PRKY, PRKAR2A, PRKACA, PRKACB, PRKAR2B, PRKACG; Rattus norvegicus Prkaca, Prkar2a, Prkx, Prkacb, Prkar2b
Leads to: step 9

Step 9: State transition
Inputs: K+ channel {active}
Outputs: K+ channel
Regulated by: PKA {active}
Where:
  K+ channel: family of Homo sapiens KCNK3, KCNK9; Bos taurus KCNK9; Danio rerio kcnk3a; Monodelphis domestica KCNK3; Mus musculus Kcnk3, Kcnk9; Rattus norvegicus Kcnk9, Kcnk3

Step 10: Transport
Inputs: K+
Outputs: K+
Activated by: K+ channel {active}

Step 11: Transport
Inputs: K+ [cytosol]
Outputs: K+
Activated by: K+ channel {active} [cytosol]

Members (42): ADCY2, ADCY7, GNAI1, GNAI2, GNAI3, GNAO1, GNB1, GNB2, GNB3, GNB4, GNB5, GNG10, GNG11, GNG12, GNG2, GNG3, GNG4, GNG5, GNG7, GNG8, GNGT2, HTR1A, HTR1B, HTR1D, HTR1E, HTR1F, KCNK3, KCNK9, PRKACA, PRKACB, PRKACG, PRKAR2A, PRKAR2B, PRKX, SLC6A4, SNAP23, SNAP25, SNAP29, STX3, VAMP1, VAMP2, VAMP3

Pathway: 5HT1 type receptor mediated signaling pathway
PANTHER Pathway P04373

No pathway definition